A compound

Properties
  Formula: C33H34N4O7
  Exact mass: 598.2427
  Mol weight: 598.64

Reactions
  Heme + 5 Reduced acceptor + 4 Oxygen <=> this compound + Fe2+ + Formaldehyde + 5 Acceptor + 4 H2O (R10510, EC 1.14.99.48)

Name of this compound: 15-Oxo-beta-bilirubin
KEGG compound C20667
Also called: beta-Staphylobilin

Cross-references
  PubChem: 172232388
